Possible Homo sapiens genes, matched automatically to the figure's text: FH, SDHD, SDHA, SDHAF2, SDHB, SDHC, SLC25A11, IDH1, GOT2, IDH3B, MDH2, IDH2, EGLN2, VHL

Caption: Pseudohypoxia-driven PPGLs. The pseudo-hypoxia cluster of PPGL is traditionally associated to worse clinical outcome, but a closer look at the sub-stratification of this cluster reveals an association between mutations in genes implicated in the regulation of the tricarboxylic acid (TCA) cycle and increased metastatic potential, as opposed to TCA cycle non-aberrant PPGLs within the same cluster. While both subgroups activate the HIF signaling pathway, TCA cycle mutated tumors also exhibit epigenetic dysregulation as a consequence of the accumulation of onco-metabolites (fumarate, succinate, and α-ketoglutarate (α-KG) derivatives. The risk of metastatic events among patients with pseudohypoxia-driven PPGLs is much higher in TCA cycle aberrant cases (40.5% of patients) than in TCA cycle non-aberrant cases (11.2% of patients) []
Paper: Challenges in Paragangliomas and Pheochromocytomas: from Histology to Molecular Immunohistochemistry. C. Christofer Juhlin. Endocr Pathol. 2021;32(2):228-244. PMC8116282, F3
Pathway figure: Challenges in Paragangliomas and Pheochromocytomas: from Histology to Molecular Immunohistochemistry
